# probable short-chain dehydrogenases (PA3427)

Organism: Pseudomonas aeruginosa PAO1
Location: Cytoplasmic
General function: metabolic process
Specific function: oxidoreductase activity

## Gene Ontology
Function: oxidoreductase activity
Process: metabolic process